MNXR100617: Transport into the mitochondria (carnitine)

Reaction: Hexacosanoyl Carnitine [side 1] = Hexacosanoyl Carnitine [side 2]
Mass and charge balanced. Transport between compartments.
Compounds:
- Hexacosanoyl Carnitine (MNXM8714; chebi:139536), C33H65NO4, charge 0, SMILES CCCCCCCCCCCCCCCCCCCCCCCCCC(=O)OC(CC(=O)[O-])C[N+](C)(C)C

The same reaction in each source database:
- BiGG HEXCCRNt (Transport into the mitochondria (carnitine)): Hexacosanoyl carnitine [mitochondrion] = Hexacosanoyl carnitine [cytosol]
- VMH HEXCCRNt: hexacosanoyl carnitine [cytosol] => hexacosanoyl carnitine [mitochondrion]
